Caption: Pathway schematic of native and alternative photorespiration pathways. Alternative glycolate metabolism pathway (AP3) schematic. Chloroplast, peroxisome, and mitochondria based enzymatic reactions or transport steps of the native photorespiratory pathway (grey, solid lines) and AP3 (green, dashed lines) are shown. In AP3, the native glycolate‐glycerate transporter PLGG1 is downregulated via RNAi suppression to increase metabolic flux through the alternative metabolic pathway.
Paper: Alternative pathway to photorespiration protects growth and productivity at elevated temperatures in a model crop. Amanda P. Cavanagh, et al. Plant Biotechnol J. 2022 Apr;20(4):711-721. PMC8989507, F1
Pathway figure: Alternative pathway to photorespiration protects growth and productivity at elevated temperatures in a model crop
